An enzyme

[Reaction]
1-O-alkyl-sn-glycerol + a 5,6,7,8-tetrahydropteridine + O2 = 1-O-(1-hydroxyalkyl)-sn-glycerol + a 4a-hydroxy-5,6,7,8-tetrahydropteridine

[Reactions in KEGG]
1-Alkyl-sn-glycerol + Tetrahydropteridine + Oxygen <=> 1-Hydroxyalkyl-sn-glycerol + 4a-Hydroxy-5,6,7,8-tetrahydropteridine (R12593)

[Substrates]
1-O-alkyl-sn-glycerol; 5,6,7,8-tetrahydropteridine; O2

[Products]
1-O-(1-hydroxyalkyl)-sn-glycerol; 4a-hydroxy-5,6,7,8-tetrahydropteridine

Name of this enzyme: alkylglycerol monooxygenase
EC 1.14.16.5
Class: Oxidoreductases > Acting on paired donors, with incorporation or reduction of molecular oxygen > With reduced pteridine as one donor, and incorporation of one atom of oxygen into the other donor
Systematic name: 1-alkyl-sn-glycerol,tetrahydrobiopteridine:oxygen oxidoreductase
Also called: glyceryl-ether monooxygenase; glyceryl-ether cleaving enzyme; glyceryl ether oxygenase; glyceryl etherase; O-alkylglycerol monooxygenase

[Comment]
The enzyme cleaves alkylglycerols, but does not cleave alkenylglycerols (plasmalogens). Requires non-heme iron [7], reduced glutathione and phospholipids for full activity. The product spontaneously breaks down to form a fatty aldehyde and glycerol. The co-product, 4a-hydroxytetrahydropteridine, is rapidly dehydrated to 6,7-dihydropteridine, either spontaneously or by EC 4.2.1.96, 4a-hydroxytetrahydrobiopterin dehydratase.

[Orthologs]
alkylglycerol monooxygenase (AGMO, K15537): human AGMO

[History]
EC 1.14.16.5 created 1972 as EC 1.14.99.17, transferred 1976 to EC 1.14.16.5, modified 2010, modified 2020

[References]
Ishibashi T and Imai Y. Solubilization and partial characterization of alkylglycerol monooxygenase from rat liver microsomes. Eur J Biochem 132:23-7 (1983) PMID:6840084
Pfleger RC et al. The biocleavage of isomeric glyceryl ethers by soluble liver enzymes in a variety of species. Biochim Biophys Acta 144:633-48 (1967) PMID:4383918
Snyder F et al. Tetrahydropteridine-dependent cleavage enzyme for O-alkyl lipids: substrate specificity. Biochim Biophys Acta 316:259-65 (1973) PMID:4355017
Soodsma JF et al. Partial characterization of the alkylglycerol cleavage enzyme system of rat liver. J Biol Chem 247:3923-9 (1972) PMID:4402391
TIETZ A et al. A NEW PTERIDINE-REQUIRING ENZYME SYSTEM FOR THE OXIDATION OF GLYCERYL ETHERS. J Biol Chem 239:4081-90 (1964) PMID:14247652
Taguchi H and Armarego WL. Glyceryl-ether monooxygenase [EC 1.14.16.5]. A microsomal enzyme of ether lipid metabolism. PMID:9436181
Watschinger K et al. Glyceryl ether monooxygenase resembles aromatic amino acid hydroxylases in metal  ion and tetrahydrobiopterin dependence. Biol Chem 390:3-10 (2009) PMID:19007315
Werner ER et al. Widespread occurrence of glyceryl ether monooxygenase activity in rat tissues detected by a novel assay. J Lipid Res 48:1422-7 (2007) PMID:17303893
